MNXR115060: Caffeoyl-CoA:isocitrate 3-O-(3,4-dihydroxycinnamoyl)transferase

Reaction: (E)-caffeoyl-CoA + D-threo-isocitrate + 3 H(+) = CoA + 2-caffeoylisocitric acid
Mass and charge balanced.
Compounds:
- (E)-caffeoyl-CoA (MNXM1369521; chebi:87136), C30H38N7O19P3S, charge -4, SMILES CC(C)(COP(=O)([O-])OP(=O)([O-])OC[C@H]1O[C@@H](N2C=NC3=C2N=CN=C3N)[C@H](O)[C@@H]1OP(=O)([O-])[O-])[C@@H](O)C(=O)NCCC(=O)NCCSC(=O)/C=C/C1=CC=C(O)C(O)=C1
- D-threo-isocitrate (MNXM162; chebi:15562), C6H5O7, charge -3, SMILES O=C([O-])C[C@H](C(=O)[O-])[C@@H](O)C(=O)[O-]
- H(+) (MNXM1; mnx:PROTON), H, charge 1, SMILES [H+]
- CoA (MNXM727276; chebi:57287), C21H32N7O16P3S, charge -4, SMILES CC(C)(COP(=O)([O-])OP(=O)([O-])OC[C@H]1O[C@@H](N2C=NC3=C2N=CN=C3N)[C@H](O)[C@@H]1OP(=O)([O-])[O-])[C@@H](O)C(=O)NCCC(=O)NCCS
- 2-caffeoylisocitric acid (MNXM735957; chebi:16166), C15H14O10, charge 0, SMILES O=C(O)CC(C(=O)O)C(OC(=O)/C=C\C1=CC(O)=C(O)C=C1)C(=O)O
EC numbers: 2.3.1.126 (isocitrate O-dihydroxycinnamoyltransferase)

The same reaction in each source database:
- MetaCyc 2.3.1.126-RXN: (E)-caffeoyl-CoA + D-threo-isocitrate = 2-caffeoylisocitrate + coenzyme A
- ModelSEED rxn15282 (Caffeoyl-CoA:isocitrate 3-O-(3,4-dihydroxycinnamoyl)transferase; R01946; caffeoyl-CoA:isocitrate 3-O-(3,4-dihydroxycinnamoyl)transferase; isocitrate O-dihydroxycinnamoyltransferase): Caffeoyl-CoA + D-threo-Isocitric acid = CoA + 2-Caffeoylisocitrate
